A KEGG ortholog group

Modules:
- Bacillus anthracis pathogenicity signature, polyglutamic acid capsule biosynthesis (M00860)

Functional classification:
- KEGG Orthology (KO) > Not Included in Pathway or Brite > Unclassified: signaling and cellular processes > Structural proteins

Name of this ortholog: gamma-polyglutamate biosynthesis protein CapC
KEGG ortholog K22116
Symbol: capC, pgsC

Genes in model organisms:
- Bacillus subtilis subsp. subtilis 168: pgsC

References:
- Urushibata Y et al. Characterization of the Bacillus subtilis ywsC gene, involved in gamma-polyglutamic acid production. J Bacteriol 184:337-43 (2002) doi:10.1128/JB.184.2.337-343.2002
